Organism: Burkholderia ambifaria (strain MC40-6)

Member: 7-cyano-7-deazaguanine synthase, gene queC (BamMC406_3057), UniProt B1YPW9, EC 6.3.4.20
  7-carboxy-7-carbaguanine + NH4(+) + 2 ATP => 7-cyano-7-carbaguanine + 2 AMP + 2 diphosphate + 2 H(+) [RHEA:27982]
  7-carboxy-7-carbaguanine + ATP + H(+) => 7-carboxyadenylyl-7-carbaguanine + diphosphate [RHEA:85175]
  7-carboxyadenylyl-7-carbaguanine + NH4(+) => 7-amido-7-carbaguanine + AMP + 2 H(+) [RHEA:85179]
  7-amido-7-carbaguanine + ATP => 7-iminomethyladenylyl-7-carbaguanine + diphosphate [RHEA:85183]
  7-iminomethyladenylyl-7-carbaguanine => 7-cyano-7-carbaguanine + AMP + H(+) [RHEA:85187]
  Cofactors: Zn(2+)
  Function: Catalyzes the ATP-dependent conversion of 7-carboxy-7-deazaguanine (CDG) to 7-cyano-7-deazaguanine (preQ(0)).
  Evidence for the pathway: by sequence model

Pathway: 7-cyano-7-deazaguanine biosynthesis (purine metabolism) in Burkholderia ambifaria (strain MC40-6).
